1-amino-2,4-dibromoanthraquinone
Homo sapiens, Comparative Toxicogenomics Database, MeSH C047777

Interactions in context:
- 1-amino-2,4-dibromoanthraquinone binds to and results in increased activity of ESR1 protein (PMID 20707409)
